Subunit: TRAPPC3
Organism: Homo sapiens

Complexes listed under this subunit:
1. TRAPPC3, TRAPPC6A [PDB; PDB:2c0j]
2. TRAPPC3 x2, TRAPPC6B x2 [PDB; PDB:2cfh, PDB:3kxc]